Drug: Sorbitan tristearate (USAN/INN)
KEGG drug D05899
Also called: Span 65 (TN)

Properties:
Formula: C60H114O8
Exact mass: 962.8514
Mol weight: 963.54

Efficacy:
Pharmaceutic aid (surfactant)

Cross-references:
CAS: 26658-19-5
PubChem: 47207560
LigandBox: D05899
